pathway: Steroid degradation

ModelSEED model template for human. Each reaction is followed by the functional roles that bring it into a model.

O2 + Cholesterol <=> H2O2 + Cholestenone (rxn01064; conditional)
  requires: cholesterol oxidase (EC 1.1.3.6)
NADH + O2 + H+ + Cholestenone => H2O + NAD + 26-Hydroxycholest-4-en-3-one (rxn16700; gapfilling)
26-Hydroxycholest-4-en-3-one <=> Androstenedione (rxn16757; gapfilling)
Androstenedione + A <=> AH2 + Androsta-1,4-diene-3,17-dione (rxn16722; gapfilling)
NADH + O2 + H+ + Androsta-1,4-diene-3,17-dione => H2O + NAD + 9alpha-Hydroxyandrosta-1,4-diene-3,17-dione (rxn16701; gapfilling)
9alpha-Hydroxyandrosta-1,4-diene-3,17-dione <=> 3-Hydroxy-9,10-secoandrosta-1,3,5(10)-triene-9,17-dione (rxn16723; gapfilling)
O2 + FMNH2 + 3-Hydroxy-9,10-secoandrosta-1,3,5(10)-triene-9,17-dione => H2O + FMN + 3,4-Dihydroxy-9,10-secoandrosta-1,3,5(10)-triene-9,17-dione (rxn16660; gapfilling)
O2 + 3,4-Dihydroxy-9,10-secoandrosta-1,3,5(10)-triene-9,17-dione <=> H+ + 3-Hydroxy-5,9,17-trioxo-4,5:9,10-disecoandrosta-1(10),2-dien-4-oate (rxn03152; conditional)
  requires: 3,4-dihydroxy-9,10-secoandrosta-1,3,5(10)-triene-9,17-dione 4,5-dioxygenase (EC 1.13.11.25)
H2O + 3-Hydroxy-5,9,17-trioxo-4,5:9,10-disecoandrosta-1(10),2-dien-4-oate => H+ + 3-[(3aS,4S,7aS)-7a-Methyl-1,5-dioxo-octahydro-1H-inden-4-yl]propanoate + (2Z,4Z)-2-Hydroxyhexa-2,4-dienoate (rxn16721; gapfilling)
NAD + Testosterone <=> NADH + H+ + Androstenedione (rxn01336; conditional)
  requires: 3alpha(17beta)-hydroxysteroid dehydrogenase (NAD+) (EC 1.1.1.239) OR 3(or 17)beta-hydroxysteroid dehydrogenase (EC 1.1.1.51) OR testosterone 17beta-dehydrogenase (EC 1.1.1.63)
NADP + Testosterone <=> NADPH + H+ + Androstenedione (rxn01338; conditional)
  requires: 3(or 17)beta-hydroxysteroid dehydrogenase (EC 1.1.1.51) OR testosterone 17beta-dehydrogenase (NADP+) (EC 1.1.1.64)
5-Androstene-3,17-dione <=> Androstenedione (rxn16802; gapfilling)
NAD + Cholesterol <=> NADH + H+ + Cholestenone (rxn16758; gapfilling)
NAD + Epiandrosterone <=> NADH + H+ + Androstanedione (rxn16803; gapfilling)
NAD + DHA <=> NADH + H+ + 5-Androstene-3,17-dione (rxn16804; gapfilling)